RHEA:56448: 1,2-di-(9Z-octadecenoyl)-sn-glycero-3-phosphocholine + H2O = 2-(9Z-octadecenoyl)-sn-glycero-3-phosphocholine + (9Z)-octadecenoate + H(+)

Left side:
- 1,2-di-(9Z-octadecenoyl)-sn-glycero-3-phosphocholine [1,2-dioleoyl-sn-glycero-3-phosphocholine]: CHEBI:74669; formula C44H84NO8P, charge 0; SMILES CCCCCCCC/C=C\CCCCCCCC(=O)OC[C@H](COP(=O)([O-])OCC[N+](C)(C)C)OC(=O)CCCCCCC/C=C\CCCCCCCC
- H2O [water]: CHEBI:15377; formula H2O, charge 0; SMILES O
Right side:
- 2-(9Z-octadecenoyl)-sn-glycero-3-phosphocholine [2-oleoyl-sn-glycero-3-phosphocholine]: CHEBI:76071; formula C26H52NO7P, charge 0; SMILES CCCCCCCC/C=C\CCCCCCCC(=O)O[C@H](CO)COP(=O)([O-])OCC[N+](C)(C)C
- (9Z)-octadecenoate [oleate]: CHEBI:30823; formula C18H33O2, charge -1; SMILES CCCCCCCC/C=C\CCCCCCCC(=O)[O-]
- H(+) [hydron]: CHEBI:15378; formula H, charge 1; SMILES [H+]
Reaction SMILES (left to right): CCCCCCCC/C=C\CCCCCCCC(=O)OC[C@H](COP(=O)([O-])OCC[N+](C)(C)C)OC(=O)CCCCCCC/C=C\CCCCCCCC.[H]O[H]>>CCCCCCCC/C=C\CCCCCCCC(=O)O[C@H](CO)COP(=O)([O-])OCC[N+](C)(C)C.CCCCCCCC/C=C\CCCCCCCC(=O)[O-].[H+]
Status: approved, chemically balanced.
Gene Ontology function: GO:0008970 glycerophospholipid phospholipase A1 activity
Specific form of: a 1,2-diacyl-sn-glycero-3-phosphocholine + H2O = a 2-acyl-sn-glycero-3-phosphocholine + a fatty acid + H(+) (RHEA:18689); 1,2-di-(9Z-octadecenoyl)-sn-glycero-3-phosphocholine + H2O = (9Z-octadecenoyl)-sn-glycero-3-phosphocholine + (9Z)-octadecenoate + H(+) (RHEA:38699)

Enzymes curated in Swiss-Prot (9 proteins, 7 organisms):
- Arabidopsis thaliana (Mouse-ear cress): PLIP2, Phospholipase A1 PLIP2, chloroplastic (F4HXL0; physiological direction left-to-right; experimental; PMID:29666162)
- Homo sapiens (Human): PLAAT3, Phospholipase A and acyltransferase 3 (P53816; physiological direction left-to-right; experimental; PMID:22923616)
- Bos taurus (Bovine): PLA2G15, Lysosomal phospholipase A and acyltransferase (Q8WMP9; physiological direction left-to-right; by similarity)
- Canis lupus familiaris (Dog) (Canis familiaris): PLA2G15, Lysosomal phospholipase A and acyltransferase (Q6XPZ3; physiological direction left-to-right; by similarity)
- Mus musculus (Mouse): Plaat3, Phospholipase A and acyltransferase 3 (Q8R3U1; physiological direction left-to-right; by similarity); Pla2g15, Lysosomal phospholipase A and acyltransferase (Q8VEB4; physiological direction left-to-right; curator inference; PMID:17626977)
- Pongo abelii (Sumatran orangutan) (Pongo pygmaeus abelii): PLAAT3, Phospholipase A and acyltransferase 3 (Q5R611; physiological direction left-to-right; by similarity)
- Rattus norvegicus (Rat): Plaat3, Phospholipase A and acyltransferase 3 (P53817; physiological direction left-to-right; by similarity); Pla2g15, Lysosomal phospholipase A and acyltransferase (Q675A5; physiological direction left-to-right; curator inference; PMID:15294901)

Literature: PMID:29666162, PMID:22923616
